Reactions of a pathway with the enzymes measured for them (part 6 of 16)
950. L-Tyrosine <-> NH3 + 4-Coumarate
   phenylalanine ammonia-lyase (EC 4.3.1.24): Arabidopsis thaliana PAL1 (P35510), PAL2 (P45724), PAL4 (Q9SS45); Petroselinum crispum; Rhodotorula glutinis PAL (Q2VMT1)
   tyrosine ammonia-lyase (EC 4.3.1.23): Arabidopsis thaliana PAL1 (P35510); Chondromyces crocatus cmdF (Q0VZ68); Cupriavidus metallidurans Rmet_0231 (Q1LRV9); Rhodobacter capsulatus; Rhodobacter sphaeroides hutH (Q3IWB0); Streptomyces globisporus Q8GMG0
   phenylalanine/tyrosine ammonia-lyase (EC 4.3.1.25): Zea mays PAL1 (Q8VXG7)
951. L-Tyrosine + 4-Hydroxyphenylglyoxylate <-> 3-(4-Hydroxyphenyl)pyruvate + L-4-Hydroxyphenylglycine
952. ATP + L-Tyrosine <-> Diphosphate + AMP + L-Tyrosyl-[pcp]
953. H+ + L-Tyrosine + NADPH + O2 <-> H2O + NADP+ + N-Hydroxy-L-tyrosine
   tyrosine N-monooxygenase (EC 1.14.14.36): Sorghum bicolor CYP79A1 (Q43135)
954. H2O + L-Tyrosine + O2 <-> NH3 + H2O2 + 3-(4-Hydroxyphenyl)pyruvate
   L-amino-acid oxidase (EC 1.4.3.2): Bungarus fasciatus A8QL52; Daboia russelii G8XQX1, P0DI90, P86535; Naja kaouthia P0C2D4; Ophiophagus hannah
   cofactors: FAD
955. NAD+ + H2O + L-Tyrosine <-> NADH + H+ + NH3 + 3-(4-Hydroxyphenyl)pyruvate
   phenylalanine dehydrogenase (EC 1.4.1.20): Bacillus badius pdh (Q59224); Lysinibacillus sphaericus pdh (P23307)
956. Pyruvate + L-Tyrosine <-> L-Alanine + 3-(4-Hydroxyphenyl)pyruvate
   alanine---oxo-acid transaminase (EC 2.6.1.12): Trypanosoma cruzi P33447
   tyrosine transaminase (EC 2.6.1.5): Klebsiella pneumoniae tyrB (O85746)
   aromatic-amino-acid transaminase (EC 2.6.1.57): Saccharomyces cerevisiae ARO9 (P38840)
   cofactors: Pyridoxal phosphate
957. L-Tyrosine + O2 <-> H2O + L-Dopa
   monophenol monooxygenase (EC 1.14.18.1): Agaricus bisporus; Pholiota nameko tyr1 (A7BHQ9)
   inhibitors (-): Ergothioneine
958. L-Tyrosine <-> CO2 + Tyramine
   tyrosine decarboxylase (EC 4.1.1.25): Arabidopsis thaliana ELI5 (Q8RY79); Enterococcus faecalis tyrDC (P0DTQ4), tdc (Q838D6); Enterococcus faecium tdc (A0A481NV25); Periplaneta americana
   cofactors: Pyridoxal phosphate
959. 2 L-Tyrosine + O2 <-> 2 L-Dopa
   monophenol monooxygenase (EC 1.14.18.1): Agaricus bisporus
   inhibitors (-): beta-Thujaplicin
960. L-Tyrosine + 2-Oxoglutarate <-> L-Glutamate + 3-(4-Hydroxyphenyl)pyruvate
   histidinol-phosphate transaminase (EC 2.6.1.9): Thermotoga maritima hisC (Q9X0D0); Zymomonas mobilis
   tyrosine transaminase (EC 2.6.1.5): Klebsiella pneumoniae tyrB (O85746); Rattus norvegicus Tat (P04694); Thermococcus litoralis OCC_04737 (Q9UWK8), OCC_04335 (Q9UWK9); Trypanosoma cruzi P33447
   branched-chain-amino-acid transaminase (EC 2.6.1.42): Bacillus brevis; Methanococcus aeolicus ilvE (A6UWA0)
   aromatic-amino-acid transaminase (EC 2.6.1.57): Bacillus brevis; Methanococcus aeolicus; Saccharomyces cerevisiae ARO8 (P53090)
   aspartate transaminase (EC 2.6.1.1): Bacillus brevis; Escherichia coli aspC (P00509)
   cofactors: Pyridoxal phosphate
961. NADP+ + 6-Lactoyl-5,6,7,8-tetrahydropterin <-> H+ + NADPH + 6-Pyruvoyltetrahydropterin
962. ATP + Creatine <-> ADP + Phosphocreatine
   creatine kinase (EC 2.7.3.2): Gallus gallus CKMT2 (P11009); Homo sapiens CKM (P06732), CKB (P12277); Oryctolagus cuniculus CKM (P00563)
963. ATP + 2 H2O + N-Methylhydantoin <-> ADP + Phosphate + N-Carbamoylsarcosine
964. O2 + Reduced acceptor + Progesterone <-> H2O + Acceptor + 17alpha-Hydroxyprogesterone
965. O2 + Reduced acceptor + Progesterone <-> H2O + Acceptor + 11-Deoxycorticosterone
966. L-Ornithine <-> L-Proline + NH3
   ornithine cyclodeaminase (EC 4.3.1.12): Agrobacterium tumefaciens ocd (P09773)
   activators (+): L-Arginine
   cofactors: NAD+
967. L-Ornithine <-> CO2 + Putrescine
   ornithine decarboxylase (EC 4.1.1.17): Aquifex aeolicus speC (O66940); Bartonella henselae BH12730 (A0A0R4J8C9); Giardia lamblia GL50803_0094582 (A8BFD3); Homo sapiens ODC1 (P11926); Lactobacillus sp. odcI (P43099); Leishmania donovani P27116; Mammalia; Methanosarcina mazei MM_3185 (Q8PS97); Mus musculus Odc1 (P00860), P07805; Neurospora crassa spe-1 (P27121); Nicotiana glutinosa ODC (Q9FPK5); Nitrosomonas europaea speC (Q82VZ0); Panagrellus redivivus ODC (P49725); Paramecium bursaria chlorella virus 1 A207R (Q84527); Physarum polycephalum; Pseudomonas aeruginosa speC (Q9HVQ3); Rattus norvegicus Odc1 (P09057); Selenomonas ruminantium ldc (O50657); Thermotoga maritima TM_1873 (Q9X2I6); Trichomonas vaginalis; Trypanosoma brucei Odc1 (P00860), P07805; Trypanosoma brucei brucei P07805; Vibrio vulnificus A0A3Q0KZG4
   diaminobutyrate decarboxylase (EC 4.1.1.86): Vibrio cholerae
   arginine decarboxylase (EC 4.1.1.19): Rattus norvegicus
   activators (+): GTP
   inhibitors (-): D-Difluoromethylornithine; Difluoromethylornithine; Eflornithine; L-Difluoromethylornithine; alpha-Difluoromethyllysine; alpha-Hydrazino-ornithine; alpha-Methylornithine
   cofactors: N-Methyl-pyridoxal-5'-phosphate; Pyridoxal phosphate
968. L-Ornithine + 2-Oxoglutarate <-> L-Glutamate + L-Glutamate 5-semialdehyde
   ornithine aminotransferase (EC 2.6.1.13): Homo sapiens OAT (P04181); Rattus norvegicus Oat (P04182)
   acetylornithine transaminase (EC 2.6.1.11): Salmonella typhimurium argD (P40732)
   cofactors: Pyridoxal phosphate
969. L-Ornithine <-> D-Ornithine
   ornithine racemase (EC 5.1.1.12): Thermotoga maritima TM_1597 (Q9X1T3)
   cofactors: Pyridoxal phosphate
970. L-Ornithine + Carbamoyl phosphate <-> Phosphate + L-Citrulline
   ornithine carbamoyltransferase (EC 2.1.3.3): Agrobacterium tumefaciens argF (Q8UI70); Bacillus subtilis argF (P18186); Bos taurus OTC (Q9N1U7); Caretta caretta; Enterococcus faecalis ptcA (Q837U7), arcB (Q839Q5); Escherichia coli argI (P04391), argF (P06960); Gallus gallus OTC (Q9YHY9); Homo sapiens OTC (P00480); Moritella abyssi argF (Q9K4Y9); Mycobacterium smegmatis; Mycoplasma arthritidis; Nocardia lactamdurans; Pseudomonas aeruginosa arcB (P08308), argF (P11724); Pseudomonas putida arcB (P11727); Pseudomonas syringae phaseolicola argF (Q02047); Rattus norvegicus Otc (P00481); Saccharomyces cerevisiae; Salmonella typhimurium argI (Q08016); Stenella sp.; Streptomyces clavuligerus; Sus scrofa OTC (O19072); Thermus thermophilus argF (P96134); Trichomonas vaginalis
   putrescine carbamoyltransferase (EC 2.1.3.6): Enterococcus faecalis ptcA (Q837U7)
   activators (+): 1,3-Diaminoguanidine; AMP; Aminoguanidine; Ethylguanidine; Guanidinoethanol; Guanidium chloride; Guanylurea; Nitroguanidine; Phosphate; Propylguanidine; Urea
   inhibitors (-): 2-Amino-5-hydroxyvaleric acid; Arginine; Arsenate; Asparagine; Canavanine; Diaminobutyric acid; Glycine; Isoleucine; L-2,4-Diaminobutanoate; L-Alanine; L-Allylglycine; L-Arginine; L-Glutamine; L-Histidine; L-Homoarginine; L-Isoleucine; L-Leucine; L-Methionine; L-Norvaline; L-Valine; L-alpha-Aminobutyrate; Leucine; Lysine; Methionine; N(delta)-(Phosphonoacetyl)-L-ornithine; N-Phosphonoacetyl-L-ornithine; Norvaline; Pyridoxal phosphate; Serine; Spermidine; Valine; alpha-Aminobutyrate
971. ATP + N-Acetyl-L-glutamate <-> ADP + N-Acetyl-L-glutamyl 5-phosphate
   acetylglutamate kinase (EC 2.7.2.8): Arabidopsis thaliana NAGK (Q9SCL7), GLB1 (Q9ZST4); Escherichia coli argB (P0A6C8); Pisum sativum
   activators (+): 2-Oxoglutarate
   inhibitors (-): Arginine
972. Phosphate + NADP+ + N-Acetyl-L-glutamate 5-semialdehyde <-> H+ + NADPH + N-Acetyl-L-glutamyl 5-phosphate
973. H2O + NADP+ + L-2-Aminoadipate 6-semialdehyde <-> H+ + NADPH + L-2-Aminoadipate
   L-aminoadipate-semialdehyde dehydrogenase (EC 1.2.1.31): Saccharomyces cerevisiae LYS2 (P07702), LYS5 (P50113)
   cofactors: Coenzyme A
974. NAD+ + H2O + L-2-Aminoadipate 6-semialdehyde <-> NADH + H+ + L-2-Aminoadipate
   L-aminoadipate-semialdehyde dehydrogenase (EC 1.2.1.31): Homo sapiens ALDH7A1 (P49419)
975. ATP + L-Lysine + UDP-N-acetylmuramoyl-L-alanyl-D-glutamate <-> ADP + Phosphate + UDP-N-acetylmuramoyl-L-alanyl-D-glutamyl-L-lysine
976. L-Lysine + Acetyl-CoA <-> Coenzyme A + N6-Acetyl-L-lysine
977. H+ + L-Lysine + NADPH + O2 <-> H2O + NADP+ + N6-Hydroxy-L-lysine
978. H2O + L-Lysine + O2 <-> NH3 + H2O2 + 6-Amino-2-oxohexanoate
   L-amino-acid oxidase (EC 1.4.3.2): Agkistrodon rhodostoma; Bungarus fasciatus A8QL52; Daboia russelii G8XQX1; Naja kaouthia P0C2D4; Ophiophagus hannah; Rattus norvegicus Hao2 (Q07523)
   cofactors: FAD
979. L-Lysine <-> L-beta-Lysine
980. ATP + L-Lysine + UDP-N-acetylmuramoyl-L-alanyl-D-glutamate <-> ADP + Phosphate + UDP-N-acetylmuramoyl-L-alanyl-gamma-D-glutamyl-L-lysine
   UDP-N-acetylmuramoyl-L-alanyl-D-glutamate---L-lysine ligase (EC 6.3.2.7): Streptococcus pyogenes murE (Q9A196)
981. L-Lysine + O2 <-> H2O + CO2 + 5-Aminopentanamide
982. L-Lysine + Acetyl phosphate <-> Phosphate + N6-Acetyl-L-lysine
983. L-Lysine <-> D-Lysine
   lysine racemase (EC 5.1.1.5): Thermotoga maritima dapF (Q9X1L0), TM_1597 (Q9X1T3)
   amino-acid racemase (EC 5.1.1.10): Bacillus subtilis racX (P32960)
   cofactors: Pyridoxal phosphate
984. NAD+ + H2O + L-Lysine <-> NADH + H+ + NH3 + Allysine
985. ATP + L-Lysine + beta-Alanine <-> Diphosphate + AMP + beta-Alanyl-L-lysine
986. L-Lysine <-> CO2 + Cadaverine
   arginine decarboxylase (EC 4.1.1.19): Paramecium bursaria chlorella virus 1 A207R (Q84527)
   lysine decarboxylase (EC 4.1.1.18): Aquifex aeolicus speC (O66940); Bartonella henselae BH12730 (A0A0R4J8C9); Giardia lamblia GL50803_0094582 (A8BFD3); Glycine max; Lupinus polyphyllus; Methanosarcina mazei MM_3185 (Q8PS97); Nitrosomonas europaea speC (Q82VZ0); Pseudomonas aeruginosa speC (Q9HVQ3); Selenomonas ruminantium ldc (O50657); Thermotoga maritima TM_1873 (Q9X2I6); Vibrio vulnificus A0A3Q0KZG4
   ornithine decarboxylase (EC 4.1.1.17): Leishmania donovani P27116; Mus musculus Odc1 (P00860); Nicotiana glutinosa ODC (Q9FPK5); Trypanosoma brucei P07805
   adenosylmethionine decarboxylase (EC 4.1.1.50): Arabidopsis thaliana
   activators (+): Fe2+
   inhibitors (-): Cl-; Eflornithine; alpha-Difluoromethyllysine
   cofactors: Pyridoxal phosphate
987. 2-Oxoglutarate + Taurine <-> L-Glutamate + Sulfoacetaldehyde
988. 2-Oxoglutarate + L-Kynurenine <-> L-Glutamate + 4-(2-Aminophenyl)-2,4-dioxobutanoate
   kynurenine---oxoglutarate transaminase (EC 2.6.1.7): Aedes aegypti KAT (Q95VY4); Homo sapiens AADAT (Q8N5Z0); Rattus norvegicus Aadat (Q64602)
   inhibitors (-): Hg2+; L-2-Aminoadipate; p-Chloromercuribenzoate
   cofactors: Pyridoxal phosphate
989. O2 + 2-Oxoglutarate + Taxifolin <-> H2O + CO2 + Succinate + Quercetin
   flavonol synthase (EC 1.14.20.6): Arabidopsis thaliana FLS1 (Q96330)
   cofactors: Fe2+
990. 2-Oxoglutarate + L-erythro-4-Hydroxyglutamate <-> L-Glutamate + D-4-Hydroxy-2-oxoglutarate
991. O2 + 2-Oxoglutarate + Dihydroclavaminic acid <-> 2 H2O + CO2 + Succinate + Clavaminic acid
992. O2 + 2-Oxoglutarate + Deoxyguanidinoproclavaminic acid <-> CO2 + Succinate + Guanidinoproclavaminic acid
993. O2 + 2-Oxoglutarate + Gibberellin A20 <-> CO2 + Succinate + Gibberellin A1
   gibberellin 3beta-dioxygenase (EC 1.14.11.15): Arabidopsis thaliana GA3OX1 (Q39103), GA3OX4 (Q9C971), GA3OX2 (Q9ZT84); Pisum sativum LE (O24648); Triticum aestivum GA3ox2-1 (Q3I411)
   gibberellin 2beta-dioxygenase (EC 1.14.11.13): Pisum sativum GA2OX1 (Q9SQ80)
   inhibitors (-): exo-16,17-dihydro Gibberellin A5
   cofactors: Fe2+; L-Ascorbate
994. 2-Oxoglutarate + D-Alanine <-> Pyruvate + D-Glutamate
   D-amino-acid transaminase (EC 2.6.1.21): Arabidopsis thaliana DAAT (Q8L493); Bacillus sp. dat (P19938); Lysinibacillus sphaericus dat (P54693)
   alanine transaminase (EC 2.6.1.2): Rattus norvegicus Gpt (P25409)
   inhibitors (-): D-Penicillamine
   cofactors: Pyridoxal phosphate
995. 2-Oxoglutarate + 4-Aminobutanoate <-> L-Glutamate + Succinate semialdehyde
   4-aminobutyrate transaminase (EC 2.6.1.19): Escherichia coli gabT (P22256), puuE (P50457); Homo sapiens ABAT (P80404); Mus musculus; Rattus norvegicus Abat (P50554); Sus scrofa ABAT (P80147)
   inhibitors (-): Aminooxyacetate; Glutarate; Maleate; Succinate
996. NAD+ + Coenzyme A + 2-Oxoglutarate <-> NADH + H+ + CO2 + Succinyl-CoA
   dihydrolipoyl dehydrogenase (EC 1.2.4.2 2.3.1.61 1.8.1.4): Acrididae; Azotobacter vinelandii P18925, sucA (P20707), sucB (P20708); Columba sp.; Corynebacterium glutamicum; Escherichia coli lpdA (P0A9P0), sucA (P0AFG3), sucB (P0AFG6); Fasciola hepatica; Homo sapiens DLD (P09622), DLST (P36957), OGDH (Q02218); Lucilia sericata; Oncorhynchus mykiss; Rattus norvegicus Dlst (Q01205), Ogdh (Q5XI78), Dld (Q6P6R2); Solanum tuberosum P80503, P81895, P81896; Sus scrofa OGDH (F1SSH8), DLD (P09623), DLST (Q9N0F1); Xenopus laevis ogdh (Q6P6Z8)
   dihydrolipoyl dehydrogenase (EC 1.2.4.4 2.3.1.168 1.8.1.4): Homo sapiens; Rattus norvegicus Bckdha (P11960), Bckdhb (P35738), Dld (Q6P6R2), Dbt (Q99PU6)
   oxoglutarate dehydrogenase (succinyl-transferring) (EC 1.2.4.2): Solanum tuberosum P81895; Teladorsagia circumcincta
   activators (+): ADP; Ca2+
   inhibitors (-): 2-Oxobutyrate; 2-Oxoleucine; 3-Methyl-2-oxopentanoate; 3-Oxoglutarate; 4-Methyl-2-oxopentanoate; 4-Methylthio-2-oxobutanoate; ATP; EGTA; Ethylenediaminetetraacetic acid; Fumarate; Glutarate; Glyoxylate; Maleate; Malonate; N-Oxaloglycine; Oxaloacetate; Oxomalonate; Pyridine 2,5-dicarboxylate; Succinate; alpha-Ketovaline
   cofactors: Ca2+; Mg2+; Strontium; Thiamine diphosphate
997. O2 + 2-Oxoglutarate + Gibberellin A9 <-> CO2 + Succinate + Gibberellin A4
   gibberellin 3beta-dioxygenase (EC 1.14.11.15): Arabidopsis thaliana GA3OX1 (Q39103), GA3OX2 (Q9ZT84); Pisum sativum LE (O24648); Triticum aestivum GA3ox2-1 (Q3I411)
   cofactors: Fe2+; L-Ascorbate
998. L-Cysteine + 2-Oxoglutarate <-> L-Glutamate + 3-Mercaptopyruvate
   cysteine transaminase (EC 2.6.1.3): Rattus norvegicus Got1 (P13221)
   cofactors: Pyridoxal phosphate
999. 2-Oxoglutarate + D-Phenylalanine <-> Phenylpyruvate + D-Glutamate
1000. O2 + 2-Oxoglutarate + (6S)-Hydroxyhyoscyamine <-> H2O + CO2 + Succinate + Scopolamine
   hyoscyamine (6S)-dioxygenase (EC 1.14.11.11): Anisodus tanguticus
1001. L-Aspartate + 2-Oxoglutarate <-> L-Glutamate + Oxaloacetate
   aspartate transaminase (EC 2.6.1.1): Arabidopsis thaliana ASP5 (P46248), ASP1 (P46643), ASP3 (P46644), ASP2 (P46645), PAT (Q9SIE1); Avena sativa; Bacillus brevis; Bacillus sp. P23034; Escherichia coli aspC (P00509); Homo sapiens GOT1 (P17174); Lupinus albus; Megathyrsus maximus; Methanococcus aeolicus; Mustela vison; Panicum miliaceum pcAAT2 (Q42391), Q42425, pmAAT1 (Q43057), pmAAT3 (Q43305); Petunia hybrida PPA-AT (E9L7A5); Pinus pinaster AAT (Q5F4K8); Rattus norvegicus Got2 (P00507), Got1 (P13221); Rattus rattus Got2 (P00507), Got1 (P13221); Rhizobium meliloti aatB (Q06191); Sus scrofa; Thermus thermophilus aspC (Q56232)
   tyrosine transaminase (EC 2.6.1.5): Trypanosoma cruzi P33447
   aromatic-amino-acid transaminase (EC 2.6.1.57): Bacillus brevis
   branched-chain-amino-acid transaminase (EC 2.6.1.42): Bacillus brevis
   4-aminobutyrate transaminase (EC 2.6.1.19): Escherichia coli gabT (P22256), puuE (P50457)
   2-aminoadipate transaminase (EC 2.6.1.39): Thermus thermophilus lysN (Q72LL6)
   activators (+): L-Glutamine; cis-Aconitate; trans-Aconitate
   inhibitors (-): Fumarate; Glutarate; Isocitrate; L-2-Amino-5-methoxy-5-oxopentanoic acid; L-Cysteate; L-Glutamine; Malate; Maleate; Succinate; trans-Aconitate
   cofactors: Pyridoxal phosphate
1002. 2-Oxoglutarate + L-Kynurenine <-> H2O + L-Glutamate + Kynurenate
   kynurenine---oxoglutarate transaminase (EC 2.6.1.7): Rattus norvegicus Kyat1 (Q08415), Aadat (Q64602)
   inhibitors (-): 2-Aminooxyacetic acid
   cofactors: Pyridoxal phosphate
1003. L-Tryptophan + 2-Oxoglutarate <-> L-Glutamate + Indolepyruvate
   histidinol-phosphate transaminase (EC 2.6.1.9): Thermotoga maritima hisC (Q9X0D0)
   tyrosine transaminase (EC 2.6.1.5): Trypanosoma cruzi P33447
   branched-chain-amino-acid transaminase (EC 2.6.1.42): Bacillus brevis; Methanococcus aeolicus ilvE (A6UWA0)
   aromatic-amino-acid transaminase (EC 2.6.1.57): Bacillus brevis; Methanococcus aeolicus; Saccharomyces cerevisiae ARO8 (P53090)
   tryptophan transaminase (EC 2.6.1.27): Rattus norvegicus Tat (P04694); Thermococcus litoralis OCC_04737 (Q9UWK8), OCC_04335 (Q9UWK9)
   aspartate transaminase (EC 2.6.1.1): Bacillus brevis
   cofactors: Pyridoxal phosphate
1004. 2-Oxoglutarate + beta-Alanine <-> L-Glutamate + 3-Oxopropanoate
   4-aminobutyrate transaminase (EC 2.6.1.19): Rattus norvegicus Abat (P50554)
   inhibitors (-): 4-Aminobutanoate
1005. L-Proline + O2 + 2-Oxoglutarate <-> CO2 + Succinate + trans-4-Hydroxy-L-proline
   procollagen-proline dioxygenase (EC 1.14.11.2): Arabidopsis thaliana P4H1 (Q9ZW86)
   cofactors: Fe2+; L-Ascorbate
1006. Glycine + 2-Oxoglutarate <-> L-Glutamate + Glyoxylate
   glycine transaminase (EC 2.6.1.4): Arabidopsis thaliana GGAT1 (Q9LR30), GGAT2 (Q9S7E9)
   kynurenine---oxoglutarate transaminase (EC 2.6.1.7): Homo sapiens AADAT (Q8N5Z0)
   cofactors: Pyridoxal phosphate
1007. L-Histidine + 2-Oxoglutarate <-> L-Glutamate + Imidazol-5-yl-pyruvate
1008. O2 + 2-Oxoglutarate + Dihydrokaempferol <-> H2O + CO2 + Succinate + Kaempferol
1009. 2-Oxoglutarate + L-3-Amino-isobutanoate <-> L-Glutamate + (S)-Methylmalonate semialdehyde
   (S)-3-amino-2-methylpropionate transaminase (EC 2.6.1.22): Rattus norvegicus
1010. L-Phenylalanine + 2-Oxoglutarate <-> L-Glutamate + Phenylpyruvate
   histidinol-phosphate transaminase (EC 2.6.1.9): Thermotoga maritima hisC (Q9X0D0); Zymomonas mobilis
   tyrosine transaminase (EC 2.6.1.5): Escherichia coli; Rattus norvegicus Tat (P04694); Trypanosoma cruzi P33447
   branched-chain-amino-acid transaminase (EC 2.6.1.42): Bacillus brevis; Methanococcus aeolicus ilvE (A6UWA0)
   aromatic-amino-acid transaminase (EC 2.6.1.57): Bacillus brevis; Methanococcus aeolicus; Saccharomyces cerevisiae ARO8 (P53090); Thermococcus litoralis OCC_04737 (Q9UWK8), OCC_04335 (Q9UWK9)
   aspartate transaminase (EC 2.6.1.1): Bacillus brevis
   cofactors: Pyridoxal phosphate
1011. 2-Oxoglutarate + Isochorismate <-> CO2 + 5-Enolpyruvoyl-6-hydroxy-2-succinyl-cyclohex-3-ene-1-carboxylate
   2-succinyl-5-enolpyruvyl-6-hydroxy-3-cyclohexene-1-carboxylic-acid synthase (EC 2.2.1.9): Bacillus subtilis menD (P23970)
   cofactors: Mg2+
1012. O2 + 2-Oxoglutarate + Gibberellin A53 <-> CO2 + Succinate + Gibberellin A44 diacid
   With 2-oxoglutarate as one donor, and incorporation of one atom of oxygen into each donor (EC 1.14.11): Triticum aestivum GA20ox1D (O04705)
1013. 2-Oxoglutarate + L-2-Aminoadipate <-> L-Glutamate + 2-Oxoadipate
   2-aminoadipate transaminase (EC 2.6.1.39): Homo sapiens; Rattus norvegicus Aadat (Q64602); Thermus thermophilus lysN (Q72LL6)
   cofactors: Pyridoxal phosphate
1014. O2 + 2-Oxoglutarate + 4-Trimethylammoniobutanoate <-> CO2 + Succinate + Carnitine
   gamma-butyrobetaine dioxygenase (EC 1.14.11.1): Homo sapiens BBOX1 (O75936)
   activators (+): Fe2+
1015. O2 + 2-Oxoglutarate + Gibberellin A44 diacid <-> H2O + CO2 + Succinate + Gibberellin A19
   With 2-oxoglutarate as one donor, and incorporation of one atom of oxygen into each donor (EC 1.14.11): Triticum aestivum GA20ox1D (O04705)
1016. 2-Oxoglutarate + N6-Acetyl-L-lysine <-> L-Glutamate + 6-Acetamido-2-oxohexanoate
1017. 2-Oxoglutarate + 5-Aminopentanoate <-> L-Glutamate + 5-Oxopentanoate
1018. 2-Oxoglutarate + Putrescine <-> L-Glutamate + 4-Aminobutanal
1019. O2 + 2-Oxoglutarate + Penicillin N <-> H2O + CO2 + Succinate + Deacetoxycephalosporin C
   deacetoxycephalosporin-C synthase (EC 1.14.20.1): Streptomyces clavuligerus cefE (P18548)
1020. 3-Dehydroshikimate <-> H2O + 3,4-Dihydroxybenzoate
   3-dehydroshikimate dehydratase (EC 4.2.1.118): Bacillus anthracis asbF (Q81RQ4)
1021. H+ + NADPH + O2 + 4-Coumaroylshikimate <-> H2O + NADP+ + 5-O-Caffeoylshikimic acid
   Acting on paired donors with incorporation of molecular oxygen (EC 1.14): Arabidopsis thaliana CYP98A3 (O22203)
1022. Phosphoenolpyruvate + Shikimate 3-phosphate <-> Phosphate + 5-O-(1-Carboxyvinyl)-3-phosphoshikimate
   3-phosphoshikimate 1-carboxyvinyltransferase (EC 2.5.1.19): Bacillus subtilis aroA (P20691); Escherichia coli aroA (P0A6D3); Streptococcus pneumoniae aroA (Q9S400)
   activators (+): K+; NH4+; NH4Cl
   inhibitors (-): Glyphosate
1023. ATP + L-Rhamnulose <-> ADP + L-Rhamnulose 1-phosphate
   rhamnulokinase (EC 2.7.1.5): Escherichia coli
   activators (+): Mg2+
1024. NAD+ + L-Rhamnofuranose <-> NADH + H+ + L-Rhamnono-1,4-lactone
1025. H+ + NADPH + O2 + Apigenin <-> H2O + NADP+ + Luteolin
1026. H+ + NADPH + O2 + Dihydrokaempferol <-> H2O + NADP+ + Taxifolin
1027. ATP + UDP <-> ADP + UTP
   nucleoside-diphosphate kinase (EC 2.7.4.6): Acanthamoeba polyphaga mimivirus NDK (Q5UQL3); Rattus norvegicus Nme2 (P19804), Nme1 (Q05982); Saccharomyces cerevisiae YNK1 (P36010)
   enzyme (EC ): Saccharomyces cerevisiae
   cofactors: Mg2+
1028. H2O + UDP <-> Phosphate + UMP
   acid phosphatase (EC 3.1.3.2): Homo sapiens ACP5 (P13686)
   apyrase (EC 3.6.1.5): Homo sapiens ENTPD3 (O75355), ENTPD1 (P49961); Mus musculus Entpd1 (P55772), Entpd3 (Q8BFW6), Entpd8 (Q8K0L2); Rattus norvegicus Entpd8 (Q5DRK1)
   nucleoside-diphosphatase (EC 3.6.1.6): Rattus norvegicus Cant1 (Q8K4Y7)
   cofactors: Ca2+
1029. H2O + O2 + Pyridoxamine phosphate <-> NH3 + Pyridoxal phosphate + H2O2
   pyridoxal 5'-phosphate synthase (EC 1.4.3.5): Escherichia coli pdxH (P0AFI7); Homo sapiens PNPO (Q9NVS9)
   inhibitors (-): 4-Deoxypyridoxine 5'-phosphate
   cofactors: Riboflavin-5-phosphate
1030. dTDP-4-dehydro-6-deoxy-D-glucose <-> dTDP-4-dehydro-beta-L-rhamnose
   dTDP-4-dehydrorhamnose 3,5-epimerase (EC 5.1.3.13): Amycolatopsis orientalis; Aneurinibacillus thermoaerophilus rmlC (Q93F86); Salmonella typhimurium rfbC (P26394); Streptococcus entericus; Streptococcus suis rmlC (Q8GIQ0)
1031. dTDP-4-dehydro-6-deoxy-D-glucose <-> dTDP-3-oxo-6-deoxy-D-glucose
1032. O2 + Cysteamine <-> Hypotaurine
1033. ATP + (R)-Pantothenate <-> ADP + D-4'-Phosphopantothenate
   pantothenate kinase (EC 2.7.1.33): Arabidopsis thaliana PANK2 (Q8L5Y9); Aspergillus nidulans panK (O93921); Bacillus subtilis coaX (P37564); Escherichia coli coaA (P0A6I3); Helicobacter pylori coaX (O25533); Homo sapiens PANK2 (Q9BZ23), PANK3 (Q9H999); Mus musculus Pank1 (Q8K4K6), Pank3 (Q8R2W9); Mycobacterium tuberculosis coaA (P9WPA7); Rattus norvegicus Pank4 (Q923S8); Staphylococcus aureus coaW (Q2FWC7); Thermococcus kodakaraensis TK2141 (Q5JHF1); Thermotoga maritima coaX (Q9WZY5)
   activators (+): L-Carnitine
   inhibitors (-): Acetyl-CoA; Coenzyme A; Malonyl-CoA; N-Heptylpantothenamide; N-Nonylpantothenamide; N-Pentylpantothenamide; Palmitoyl-CoA
   cofactors: Mg2+
1034. H2O + (R)-Pantothenate <-> beta-Alanine + (R)-Pantoate
1035. ATP + 4'-Phosphopantetheine <-> Diphosphate + Dephospho-CoA
   pantetheine-phosphate adenylyltransferase (EC 2.7.7.3): Arabidopsis thaliana COAD (Q9ZPV8); Escherichia coli; Homo sapiens COASY (Q13057); Rattus norvegicus; Sus scrofa
   inhibitors (-): Coenzyme A
   cofactors: Mg2+
1036. GTP + L-Fucose 1-phosphate <-> Diphosphate + GDP-L-fucose
   fucose-1-phosphate guanylyltransferase (EC 2.7.7.30): Sus scrofa FPGT (B9TRW8)
1037. ATP + L-Fuculose <-> ADP + L-Fuculose 1-phosphate
1038. H2O + 4-Guanidinobutanoate <-> Urea + 4-Aminobutanoate
   guanidinobutyrase (EC 3.5.3.7): Pseudomonas aeruginosa gbuA (Q9I3S3); Tinca tinca
   activators (+): L-Arginine
1039. NAD+ + 2 H2O + D-Glucurono-3,6-lactone <-> NADH + H+ + D-Glucarate
1040. NAD+ + L-Gulonate <-> NADH + H+ + 3-Dehydro-L-gulonate
   L-gulonate 3-dehydrogenase (EC 1.1.1.45): Homo sapiens CRYL1 (Q9Y2S2); Oryctolagus cuniculus CRYL1 (P14755)
   activators (+): Phosphate
   inhibitors (-): Cibacron blue 3GA; Ethylmalonate; Malonate
1041. NADP+ + L-Gulonate <-> H+ + NADPH + D-Glucuronate
   alcohol dehydrogenase (NADP+) (EC 1.1.1.2): Gallus gallus; Homo sapiens AKR1A1 (P14550); Mus musculus; Sus scrofa AKR1A1 (P50578)
   aldehyde reductase (EC 1.1.1.21): Bos taurus; Homo sapiens AKR1B1 (P15121); Oryctolagus cuniculus AKR1B1 (P15122); Sus scrofa AKR1B1 (P80276)
   With NAD(+) or NADP(+) as acceptor (EC 1.1.1): Mus musculus
   glucuronate reductase (EC 1.1.1.19): Homo sapiens
   D-galacturonate reductase (EC 1.1.1.365): Trichoderma reesei gar1 (Q3ZFI7)
   inhibitors (-): p-Hydroxymercuribenzoate
1042. ATP + D-Glutamate + UDP-N-acetylmuramoyl-L-alanine <-> ADP + Phosphate + UDP-N-acetylmuramoyl-L-alanyl-D-glutamate
   UDP-N-acetylmuramoyl-L-alanine---D-glutamate ligase (EC 6.3.2.9): Enterococcus faecalis murD (O07108); Escherichia coli murD (P14900); Haemophilus influenzae murD (P45063); Staphylococcus aureus murD (P0A091)
   activators (+): Acetate; Formate
   inhibitors (-): Acetate; Formate; [1(6-uridine diphospho)hexanamido](2,4-dicarboxybutyl)phosphinate
   cofactors: Mg2+
1043. CTP + 3-Deoxy-D-manno-octulosonate <-> Diphosphate + CMP-3-deoxy-D-manno-octulosonate
   3-deoxy-manno-octulosonate cytidylyltransferase (EC 2.7.7.38): Escherichia coli kdsB (P04951)
   inhibitors (-): Ethylenediaminetetraacetic acid
1044. Phosphoenolpyruvate <-> 3-Phosphonopyruvate
1045. Phosphoenolpyruvate + UDP-N-acetyl-D-glucosamine <-> Phosphate + UDP-N-acetyl-3-(1-carboxyvinyl)-D-glucosamine
   UDP-N-acetylglucosamine 1-carboxyvinyltransferase (EC 2.5.1.7): Acinetobacter baumannii A0A0R0VXX6; Enterobacter cloacae murA (P33038); Escherichia coli murA (P0A749); Haemophilus influenzae murA (P45025); Mycobacterium tuberculosis murA (P9WJM1); Pseudomonas aeruginosa murA (Q9HVW7); Staphylococcus aureus murA2 (P65456), murA1 (Q931H5); Streptococcus pneumoniae murA1 (Q8DNE8), murA2 (Q8DPV4)
   inhibitors (-): 1-Methyl-7,8,9,10-tetrahydro-6H-purino[8,7-b][1,3]thiazocine-2,4-dione; 2-(4-Benzylpiperazin-1-yl)-6,7-dimethoxy-3,4-dihydro-2H-naphthalen-1-one; 2-(4-Methylpiperazin-1-yl)-3,4-dihydro-2H-naphthalen-1-one; 2-Bromo-3-((4-methoxybenzyl)(methyl)amino)-4,4-dimethylcyclobut-2-en-1-one; 2-[4-(2-Hydroxyethyl)piperazin-1-yl]-3,4-dihydro-2H-naphthalen-1-one; 2-[4-(2-Hydroxyethyl)piperazin-1-yl]-6,7-dimethoxy-3,4-dihydro-2H-naphthalen-1-one; 3-Chloro-5,7-dimethyl-1H-pyrazolo[1,5-a]pyrimidin-2-one; 4-(Dimethylamino)-1,1-diphenyl-1-prop-2-enoxybutan-2-one; 5-(Dimethylamino)-2-hydroxy-N'-[(E)-(4-nitrophenyl)methylene]benzohydrazide; 5-(Dimethylamino)-2-hydroxy-N'-[(E)-2-thienylmethylene]benzohydrazide; 5-Chloro-4-(3,4-dichlorophenyl)dithiol-3-one; 5-Chloro-4-phenyldithiol-3-one; 5-Dimethylamino-4-phenyldithiol-3-one; Bromoacetate; Cnicin; Cynaropicrin; Ebselen; Eupatoriopicrin; N-(2-bromo-4,4-dimethyl-3-oxocyclobut-1-en-1-yl)-N-methylacetamide; N-(2-bromo-4,4-dimethyl-3-oxocyclobut-1-en-1-yl)-N-methylbenzamide; N-Methyl-N-{2-[(1-naphthylsulfonyl)amino]-5-[(1-naphthylsulfonyl)oxy]benzoyl}-L-glutamic acid; PEP 1354; Parthenolide; Phosphonomycin; Terreic acid; Tetramethylthioperoxydicarbonic diamide; Thimerosal
1046. Phosphoenolpyruvate + Dihydroxyacetone <-> Glycerone phosphate + Pyruvate
   phosphoenolpyruvate---glycerone phosphotransferase (EC 2.7.1.121): Escherichia coli dhaM (P37349), dhaL (P76014), dhaK (P76015)
   inhibitors (-): 1-Chloro-3-hydroxyacetone; Glyceraldehyde
   cofactors: DhaL; DhaM
1047. Phosphoenolpyruvate + Sulfite <-> (2R)-2-Phospho-3-sulfolactate
   phosphosulfolactate synthase (EC 4.4.1.19): Methanocaldococcus jannaschii comA (Q57703)
   cofactors: Mg2+
1048. Phosphoenolpyruvate + H2O + D-Erythrose 4-phosphate <-> Phosphate + 2-Dehydro-3-deoxy-D-arabino-heptonate 7-phosphate
   3-deoxy-7-phosphoheptulonate synthase (EC 2.5.1.54): Escherichia coli aroG (P0AB91); Mycobacterium tuberculosis aroG (O53512); Pyrococcus furiosus; Vigna radiata
   3-deoxy-8-phosphooctulonate synthase (EC 2.5.1.55): Escherichia coli kdsA (P0A715)
   activators (+): Mn2+
   inhibitors (-): Caffeate; L-Arogenate; Prephenate
   cofactors: Co2+; Cu2+; Mn2+; Zn2+
1049. D-Arabinose 5-phosphate <-> D-Ribulose 5-phosphate
   arabinose-5-phosphate isomerase (EC 5.3.1.13): Francisella tularensis kdsD (Q5NGP7)
   inhibitors (-): (2R,3R)-1-(Hydroxyamino)-1-oxo-4-(phosphonooxy)-2,3-butanediyl diacetate; (2R,3R)-2,3-Dihydroxy-4-(phosphonooxy)butanamide; (2R,3R)-N,2,3-Trihydroxy-4-(phosphonooxy)butanamide; (4R,5R)-N-Hydroxy-2,2-dimethyl-5-[(phosphonooxy)methyl]-1,3-dioxolane-4-carboxamide
1050. Pyruvate + L-Glutamine <-> L-Alanine + 2-Oxoglutaramate
   glutamine---pyruvate transaminase (EC 2.6.1.15): Rattus norvegicus
1051. ATP + H2O + L-Glutamine + UTP <-> ADP + Phosphate + L-Glutamate + CTP
   CTP synthase (EC 6.3.4.2): Escherichia coli pyrG (P0A7E5); Lactococcus lactis pyrG (Q9CI75); Lactococcus lactis subsp. cremoris pyrG (O87761); Lactococcus lactis subsp. lactis pyrG (Q9CI75); Mycobacterium tuberculosis pyrG (P9WHK7); Saccharomyces cerevisiae URA7 (P28274)
   activators (+): GTP
   inhibitors (-): 1,1-Dioxo-5-methyl-N-(4-nitrophenyl)thiophene-2-carboxamide
   cofactors: Mg2+
1052. ATP + H2O + L-Aspartate + L-Glutamine <-> L-Asparagine + L-Glutamate + Diphosphate + AMP
1053. H2O + L-Glutamine <-> L-Glutamate + NH3
   glutaminase (EC 3.5.1.2): Arabidopsis thaliana ADCS (Q8LPN3); Aspergillus oryzae; Bacillus subtilis glsA2 (O07637), glsA1 (O31465), pdxS (P37527), pdxT (P37528); Escherichia coli ansB (P00805), glsA2 (P0A6W0), glmS (P17169), glsA1 (P77454); Homo sapiens GLS (O94925), GLS2 (Q9UI32); Lactococcus lactis pyrG (Q9CI75); Rattus norvegicus Gls2 (P28492); Saccharomyces cerevisiae SNO1 (Q03144), SNZ1 (Q03148)
   CTP synthase (EC 6.3.4.2): Escherichia coli pyrG (P0A7E5); Lactococcus lactis pyrG (Q9CI75)
   Pentosyltransferases (EC 2.4.2): Saccharomyces cerevisiae HIS7 (P33734)
   glutaminyl-tRNA synthase (glutamine-hydrolysing) (EC 6.3.5.7): Streptococcus pyogenes
   glutamin-(asparagin-)ase (EC 3.5.1.38): Acinetobacter glutaminasificans ansB (P10172)
   Ammonia-lyases (EC 2.4.2 4.3.1): Thermotoga maritima hisF (Q9X0C6), hisH (Q9X0C8)
   amidophosphoribosyltransferase (EC 2.4.2.14): Escherichia coli purF (P0AG16)
   activators (+): 1-(5'-Phosphoribosyl)-5-amino-4-imidazolecarboxamide; 5-(5-Phospho-D-ribosylaminoformimino)-1-(5-phosphoribosyl)-imidazole-4-carboxamide; ATP; D-erythro-1-(Imidazol-4-yl)glycerol 3-phosphate; GTP; L-Glutamyl-tRNA(Gln); N-(5'-Phospho-D-1'-ribulosylformimino)-5-amino-1-(5''-phospho-D-ribosyl)-4-imidazolecarboxamide; N-(hydroxyimino)-5-aminoimidazole-4-carboxamide; NH4+; Phosphate; Phosphoarabinitolyl-formimino-AICAR-phosphate
   inhibitors (-): Acivicin; Ampicillin; Bis-2-(5-phenylacetimido-1,2,4-thiadiazol-2-yl)ethyl sulfide; Mg2+; Mn2+; N-(5'-Phospho-D-1'-ribulosylformimino)-5-amino-1-(5''-phospho-D-ribosyl)-4-imidazolecarboxamide; Penicillin; Phosphate
   cofactors: Adenosine 5-O-(3-thiotriphosphate); UTP
1054. L-Glutamine + D-Fructose 6-phosphate <-> L-Glutamate + D-Glucosamine 6-phosphate
   glutamine---fructose-6-phosphate transaminase (isomerizing) (EC 2.6.1.16): Bos taurus GFPT2 (Q08DQ2); Escherichia coli glmS (P17169); Rattus norvegicus Gfpt1 (P82808), Gfpt2 (Q4KMC4)
   inhibitors (-): UDP-N-acetyl-D-glucosamine; UDPglucose
1055. 2 ATP + 2 H2O + 2 L-Glutamine + Hydrogenobyrinate <-> 2 ADP + 2 Phosphate + 2 L-Glutamate + Hydrogenobyrinate a,c diamide
   hydrogenobyrinic acid a,c-diamide synthase (glutamine-hydrolysing) (EC 6.3.5.9): Pseudomonas denitrificans cobB (P21632)
   cofactors: Mg2+
1056. 2 ATP + 2 H2O + 2 L-Glutamine + Cobyrinate <-> 2 ADP + 2 Phosphate + 2 L-Glutamate + Cob(II)yrinate a,c diamide
1057. 4 ATP + 4 H2O + 4 L-Glutamine + Adenosyl cobyrinate a,c diamide <-> 4 ADP + 4 Phosphate + 4 L-Glutamate + Adenosyl cobyrinate hexaamide
1058. ATP + H2O + L-Glutamine + XMP <-> L-Glutamate + Diphosphate + AMP + GMP
   GMP synthase (glutamine-hydrolysing) (EC 6.3.5.2): Rattus norvegicus Gmps (Q4V7C6)
1059. L-Glutamine + Chorismate <-> Pyruvate + L-Glutamate + Anthranilate
   anthranilate synthase (EC 4.1.3.27): Arabidopsis thaliana ASA1 (P32068), ASB1 (Q42565); Catharanthus roseus asa (Q9AW95); Escherichia coli trpE (P00895), trpGD (P00904); Pseudomonas putida trpE (P20579), pabA (Q88QR8); Saccharomyces cerevisiae TRP2 (P00899), TRP3 (P00937); Salmonella typhimurium trpE (P00898), trpGD (P00905)
   inhibitors (-): Iodoacetic acid; L-Tryptophan; Tryptophan
   cofactors: Mg2+
1060. ATP + H2O + L-Glutamine + 5'-Phosphoribosyl-N-formylglycinamide <-> ADP + Phosphate + L-Glutamate + 2-(Formamido)-N1-(5'-phosphoribosyl)acetamidine
   phosphoribosylformylglycinamidine synthase (EC 6.3.5.3): Escherichia coli purL (P15254)
   inhibitors (-): L-Albizziine; beta,gamma-Methylene ATP
1061. L-Glutamine <-> D-Glutamine
1062. ATP + Carbamate <-> ADP + Carbamoyl phosphate
   biotin carboxylase (EC 6.3.4.14): Escherichia coli accC (P24182)
   carbamate kinase (EC 2.7.2.2): Enterococcus faecalis arcC1 (P0A2X7), arcC2 (P59625); Escherichia coli allK (P37306)
   inhibitors (-): AMP; Arginine; GMP
   cofactors: Mg2+
1063. Carbamate <-> CO2 + NH3
1064. H+ + NADPH + Acetyl-CoA + 3 Malonyl-CoA <-> H2O + NADP+ + 4 Coenzyme A + 3 CO2 + 6-Methylsalicylate
1065. Malonyl-CoA <-> CO2 + Acetyl-CoA
   malonyl-CoA decarboxylase (EC 4.1.1.9): Bos taurus; Homo sapiens MLYCD (O95822); Rattus norvegicus Mlycd (Q920F5)
   carboxymethylproline synthase (EC 2.3.1.226): Erwinia carotovora carB (Q9XB60)
   naringenin-chalcone synthase (EC 2.3.1.74): Medicago sativa CHS2 (P30074)
1066. Pyruvate + Malonyl-CoA <-> Acetyl-CoA + Oxaloacetate
1067. 3 Malonyl-CoA + 4-Coumaroyl-CoA <-> 4 Coenzyme A + 3 CO2 + Naringenin chalcone
   naringenin-chalcone synthase (EC 2.3.1.74): Avena sativa; Humulus lupulus CHIL2 (A0A2U7XUE3), chs_H1 (Q9FEY5); Medicago sativa CHS2 (P30074); Sorbus aucuparia CHS (Q27Z06)
   inhibitors (-): Apigenin; N-Methylanthraniloyl-CoA; Naringenin
1068. H+ + NADPH + 3 Malonyl-CoA + 4-Coumaroyl-CoA <-> H2O + NADP+ + 4 Coenzyme A + 3 CO2 + Isoliquiritigenin
1069. H2O + Malonyl-CoA + (S)-1-Pyrroline-5-carboxylate <-> Coenzyme A + CO2 + (2S,5S)-5-Carboxymethylproline
   carboxymethylproline synthase (EC 2.3.1.226): Erwinia carotovora carB (Q9XB60)
1070. 10 H+ + 11 NADPH + S-Adenosyl-L-methionine + Acetyl-CoA + 8 Malonyl-CoA <-> 6 H2O + 11 NADP+ + 9 Coenzyme A + 8 CO2 + S-Adenosyl-L-homocysteine + Dihydromonacolin L
1071. H2O + (S)-2-Methyl-3-oxopropanoyl-CoA <-> Coenzyme A + Methylmalonate
   (S)-methylmalonyl-CoA hydrolase (EC 3.1.2.17): Rattus norvegicus
1072. Pyruvate + (S)-2-Methyl-3-oxopropanoyl-CoA <-> Oxaloacetate + Propanoyl-CoA
1073. (S)-2-Methyl-3-oxopropanoyl-CoA <-> CO2 + Propanoyl-CoA
   ethylmalonyl-CoA decarboxylase (EC 4.1.1.94): Mus musculus Echdc1 (Q9D9V3)
   inhibitors (-): ATP
1074. 5-carboxyamino-1-(5-phospho-D-ribosyl)imidazole <-> 1-(5-Phospho-D-ribosyl)-5-amino-4-imidazolecarboxylate
   5-(carboxyamino)imidazole ribonucleotide mutase (EC 5.4.99.18): Escherichia coli purE (P0AG18)
1075. H2O + Urea-1-carboxylate <-> 2 CO2 + 2 NH3
1076. Carbamoyl phosphate + Descarbamoylnovobiocin <-> Phosphate + Novobiocin
1077. Carbamoyl phosphate + Deacetylcephalosporin C <-> Phosphate + O-Carbamoyl-deacetylcephalosporin C
1078. L-Aspartate + Carbamoyl phosphate <-> Phosphate + N-Carbamoyl-L-aspartate
   aspartate carbamoyltransferase (EC 2.1.3.2): Bacillus subtilis pyrB (P05654); Enterococcus faecalis pyrB (Q9L4T8); Escherichia coli pyrB (P0A786); Mesocricetus auratus CAD (P08955)
   activators (+): Acetate
   inhibitors (-): 2,2-Dimethylsuccinate; Cl-; Diphosphate; Fumarate; Malate; Maleate; Succinate; Tris acetate; meso-Tartrate
1079. ATP + Oxaloacetate <-> Phosphoenolpyruvate + ADP + CO2
   phosphoenolpyruvate carboxykinase (ATP) (EC 4.1.1.49): Anaerobiospirillum succiniciproducens pckA (O09460); Escherichia coli pckA (P22259); Saccharomyces cerevisiae PCK1 (P10963); Trypanosoma cruzi PEPCK (P51058)
   activators (+): Ca2+
   inhibitors (-): 3-Mercaptopicolinic acid
   cofactors: Mg2+; Mn2+
1080. Phosphate + Oxaloacetate <-> Phosphoenolpyruvate + H2O + CO2
   phosphoenolpyruvate carboxylase (EC 4.1.1.31): Acholeplasma laidlawii; Arabidopsis thaliana PPC1 (Q9MAH0); Brassica napus C7DY59; Cucumis sativus; Escherichia coli ppc (P00864); Flaveria pringlei PPCA1 (Q01647); Flaveria trinervia PPCA (P30694), PPCC (Q9FV65), PPCB (Q9FV66); Methanothermobacter thermautotrophicus ppcA (O27026); Methanothermus sociabilis; Ricinus communis; Sorghum bicolor P15804, PEPC (P29195); Triticum aestivum; Zea mays PEP1 (P04711), PEP4 (P51059), Ppc1C (Q9SAZ6)
   activators (+): Acetyl-CoA; D-Glucose 6-phosphate; Fructose 6-phosphate; Glucose 6-phosphate; Glycerol 3-phosphate; Glycine; Mg2+
   inhibitors (-): 1-Hydroxycyclopropane carboxylic acid; Aspartate; Glutamate; Isocitrate; L-Aspartate; L-Glutamate; L-Malate; L-Phospholactate; Malate; Quercetin; Rutin; Succinate
   cofactors: Mg2+; Mn2+
1081. Diphosphate + Oxaloacetate <-> Phosphoenolpyruvate + Phosphate + CO2
1082. GTP + Oxaloacetate <-> Phosphoenolpyruvate + CO2 + GDP
   phosphoenolpyruvate carboxykinase (GTP) (EC 4.1.1.32): Ascaris suum PEPCK (Q05893); Cavia porcellus; Gallus gallus PCK2 (P21642); Homo sapiens PCK1 (P35558); Mustela vison; Mycobacterium smegmatis pckG (Q9AGJ6); Rana catesbeiana; Rattus norvegicus Pck1 (P07379); Squalus acanthias; Sus scrofa
   phosphoenolpyruvate carboxykinase (ATP) (EC 4.1.1.49): Saccharomyces cerevisiae PCK1 (P10963)
   activators (+): 1,4-Dithiothreitol; Co2+; Fe2+; Mn2+; Urea; Zn2+
   inhibitors (-): Inosine-1-oxide 5'-diphosphate; K+; Na+
   cofactors: Co2+; Mg2+; Mn2+

Pathway: Metabolic pathways (SABIO-RK).